MNXR117863: reaction in the MetaNetX namespace

Reaction: a reduced flavin (MNXM728238) + O2 (MNXM735438) + N-hydroxy-L-trihomomethionine (MNXM736769) = an oxidized flavin (MNXM729100) + N,N-dihydroxy-L-trihomomethionine (MNXM736693) + H2O (WATER)
Not balanced or not checked.
Compounds:
- a reduced flavin (MNXM728238; chebi:62787), C12H11N4O2*, charge 0, SMILES [*]N1C2=CC(C)=C(C)C=C2NC2=C1NC(=O)NC2=O
- O2 (MNXM735438; chebi:15379), O2, charge 0, SMILES O=O
- N-hydroxy-L-trihomomethionine (MNXM736769; chebi:134666), C8H16NO3S, charge -1, SMILES CSCCCCC[C@H](NO)C(=O)[O-]
- an oxidized flavin (MNXM729100; chebi:60531), C12H8N4O2*, charge -1, SMILES [*]N1C2=CC(C)=C(C)C=C2N=C2C(=O)[N-]C(=O)N=C21
- N,N-dihydroxy-L-trihomomethionine (MNXM736693; chebi:134667), C8H16NO4S, charge -1, SMILES CSCCCCC[C@@H](C(=O)[O-])N(O)O
- H2O (WATER; mnx:WATER), H2O, charge 0, SMILES [H]O[H]

The same reaction in each source database:
- MetaCyc RXN-13022: N-hydroxytrihomomethionine + dioxygen + a reduced [NADPH-hemoprotein reductase] => N, N-dihydroxytrihomomethionine + H2O + an oxidized [NADPH-hemoprotein reductase]
